A human disease entry

Genes:
* POLD1 (DNA polymerase delta 1, catalytic subunit)
* POLE (DNA polymerase epsilon, catalytic subunit)

Pathways:
* Base excision repair (hsa03410)
* Nucleotide excision repair (hsa03420)
* Mismatch repair (hsa03430)
* DNA replication (hsa03030)

Networks:
* Mismatch repair (nt06503)
* Base excision repair (nt06504)

This disease is Polymerase proofreading-associated polyposis.
KEGG disease H02568
Category: Cancer

Polymerase proofreading-associated polyposis (PPAP) is an autosomal dominant cancer syndrome caused by germline variants in the exonuclease domains of POLD1 and POLE. PPAP is characterized by oligo adenomatous polyposis and increased risk of colorectal cancer, endometrial cancer and brain tumors.

Parent group:
* Colorectal cancer
* Solid tumor

Classification:
* Human diseases in ICD-11 classification > 02 Neoplasms > Malignant neoplasms, except primary neoplasms of lymphoid, haematopoietic, central nervous system or related tissues > Malignant neoplasms, stated or presumed to be primary, of specified sites, except of lymphoid, haematopoietic, central nervous system or related tissues > Malignant neoplasms of digestive organs > Malignant neoplasms of intestine > Malignant neoplasms of large intestine > 2B90  Malignant neoplasms of colon
* Pathway-based classification of diseases > Replication, repair and transcription > nt06504  Base excision repair
* Pathway-based classification of diseases > Replication, repair and transcription > nt06503  Mismatch repair

Cross-references:
* ICD-11: 2B90.Y
* OMIM: 612591 615083

References:
* Palles C et al. The clinical features of polymerase proof-reading associated polyposis (PPAP) and recommendations for patient management. Fam Cancer 21:197-209 (2022) doi:10.1007/s10689-021-00256-y
* Bellido F et al. POLE and POLD1 mutations in 529 kindred with familial colorectal cancer and/or polyposis: review of reported cases and recommendations for genetic testing and surveillance. Genet Med 18:325-32 (2016) doi:10.1038/gim.2015.75
* Ito T et al. The first case report of polymerase proofreading-associated polyposis in POLD1 variant, c.1433G>A p.S478N, in Japan. Jpn J Clin Oncol 50:1080-1083 (2020) PMID:32548621 [POLD1]
* Hamzaoui N et al. Genetic, structural, and functional characterization of POLE polymerase proofreading variants allows cancer risk prediction. Genet Med 22:1533-1541 (2020) PMID:32424176 [POLE]
